Organism: Homo sapiens

Regulation collected from pathway and interaction resources:
- ESR2 (Estrogen receptor beta) induces transcription of [this gene product] [HTRI, HTRIdb, DoRothEA confidence D; PMID 20034404]
- Transcription factors without a cited paper, each regulates transcription of [this gene product]: TP53 [PAZAR, RegNetwork, TRED, DoRothEA confidence A]
- Binding partners, no direction known: [this gene product] [HINT, HPRD; PMID 37198476, 38614101, 9261151]

Intercellular roles and location: adhesion, cell adhesion, ecm, extracellular, plasma membrane, secreted, transmembrane

Target: NINJ1
Identifier: Q92982
Protein name: Ninjurin-1